Relations of Homo sapiens GCLC in HumanCyc, through Pathway Commons
These relations were computed from reaction records, so a cited paper may support only one of the underlying steps.

GCLC catalyses a step that follows the step catalysed by AADAT [PMID 9675072, 12126930, 16608839, 18620547]; AASS [PMID 235294, 1169916, 9675072, 10775527, 16608839]; ABAT [PMID 7851425, 9675072, 11238307, 16608839]; ALDH4A1 [PMID 3944130, 8621661, 9675072, 16608839, 22516612]; ASNS [PMID 2564390, 2886907, 7826375, 9675072, 10515893, 10733484 and 2 more]; BCAT1 [PMID 6933702, 7826375, 9165094, 9675072, 10515893, 10733484 and 3 more]; BCAT2 [PMID 6933702, 9675072, 11170829, 16608839]; CAD [PMID 19472, 4684686, 7826375, 8619816, 9675072, 10515893 and 3 more]; CISD1 [PMID 9675072, 16608839, 36194135]; CTH [PMID 7826375, 9675072, 10212249, 10515893, 10727430, 10733484 and 3 more]; CTPS1 [PMID 7826375, 9675072, 10515893, 10733484, 10899599, 12663448 and 3 more]; CTPS2 [PMID 7826375, 9675072, 10515893, 10733484, 10899599, 12663448 and 3 more]; FTCD [PMID 7826375, 7901203, 9675072, 10515893, 10733484, 10773664 and 3 more]; GFPT1 [PMID 1460020, 7826375, 9675072, 10198162, 10515893, 10733484 and 4 more]; GFPT2 [PMID 1460020, 7826375, 9675072, 10198162, 10515893, 10733484 and 4 more]; GLS [PMID 9675072, 10719215, 16608839]; GLS2 [PMID 9675072, 16608839, 17267261]; GMPS [PMID 7706277, 7826375, 8089153, 9675072, 10515893, 10733484 and 3 more]; GOT1L1 [PMID 9675072, 16608839]; GOT2 [PMID 9675072, 16608839, 17442055, 21998747]; GPT [PMID 1931970, 9675072, 11863375, 16608839]; GPT2 [PMID 9675072, 11863375, 16608839]; KYAT1 [PMID 8908429, 9675072, 10559215, 10756023, 13357462, 15016471 and 2 more]; KYAT3 [PMID 9675072, 16608839]; NADSYN1 [PMID 7826375, 9675072, 10515893, 10733484, 12547821, 12663448 and 1 more].
GCLC catalyses a step that follows the step catalysed by PCYOX1 [PMID 9675072]; PFAS [PMID 7826375, 8110788, 9675072, 10515893, 10733484, 12663448 and 2 more]; PPAT [PMID 762062, 4348202, 4726295, 7826375, 8106516, 8380692 and 7 more]; PSAT1 [PMID 9675072, 12633500, 16608839]; SLC1A1 [PMID 7826375, 7914198, 9675072, 10515893, 10733484, 11242046 and 5 more]; SLC1A2 [PMID 7521911, 7826375, 9675072, 10515893, 10733484, 11242046 and 6 more]; SLC1A3 [PMID 7826375, 9675072, 10515893, 10733484, 11242046, 12663448 and 4 more]; SLC1A4 [PMID 9675072, 11824937, 14502423, 14530974]; SLC1A6 [PMID 7826375, 9675072, 10515893, 10733484, 11242046, 12663448 and 4 more]; TAT [PMID 6128088, 7826375, 7999802, 9675072, 10515893, 10733484 and 5 more].